Organism: Drosophila melanogaster
Assembly: Homodimer

Components:
1. GTP(4-) (CHEBI:37565), 1 copy
2. eRF3 (UniProt Q9VK85), 1 copy
3. eRF1 (Eukaryotic peptide chain release factor subunit 1, UniProt Q9VPH7), 1 copy

EC: 3.6.5
Rhea reactions: RHEA:19669
Evidence: biological system reconstruction evidence based on inference from background scientific knowledge used in manual assertion (ECO:0005547)
References: PMID 31410471

Complex: ERF1-ERF3 translation termination complex
Complex Portal accession: CPX-8925

Required for the termination of protein synthesis which occurs when one of three stop codons (UAA, UAG or UGA) enters the ribosomal A site. eRF1 stimulates GTP binding to eRF3, inducing the GTPase activity of eRF3 that couples codon recognition and peptidyl-tRNA hydrolysis mediated by eRF1 to ensure rapid and efficient peptide release on the ribosome.

Properties: eRF1 interacts with eRF3 exclusively via their C-terminal domains. The interaction of the middle domain (M) of eRF1 with the GTP-binding domain of eRF3 stabilizes the switch regions of eRF3, which are disordered in free eRF3 therefore enabling them to bind gamma-phosphate and Mg2+.

Gene Ontology: translation release factor activity (GO:0003747); GTPase activity (GO:0003924); cytoplasm (GO:0005737); translational termination (GO:0006415); translation release factor complex (GO:0018444)